Klrb1f (MGI:MGI:2442965)
GO-CAM causal activity model. Organism: Mus musculus.

Annotated activities:
- Klrb1f has protein binding; input Clec2i [PMID 15963483]
- Klrb1f has protein binding; input Clec2g [PMID 21409442]
- Klrb1f has protein binding; input Clec2f [PMID 21409442]
- Klrb1f has signaling receptor activity [PMID 21409442]
Other statements:
- Klrb1f (located in cell surface) [PMID 15963483]
- Klrb1f (located in plasma membrane (part of natural killer cell)) [PMID 19535641]